MYO9B (Homo sapiens): relations recorded in Comparative Toxicogenomics Database
Pathway Commons computed the links between genes from records about chemicals. Many just mean that two genes share a chemical or a treatment in the cited papers.

MYO9B has its state changed by AQP7 [PMID 11972053, 32406909]; AQP9 [PMID 11972053, 19341753, 32406909]; AS3MT [PMID 28537708, 32406909]; CTSL [PMID 23968587, 32406909]; GSTO1 [PMID 16930657, 32406909]; PNP [PMID 12928150, 19248796, 32406909]; SLCO1B1 [PMID 16479312, 32406909].
MYO9B is affected by 2-methylcholine [PMID 21179406]; Aflatoxin B2 alpha [PMID 30157460]; Arsenic [PMID 25304211]; Arsenic Trioxide [PMID 15894607]; FR900359 [PMID 37730182]; N(alpha)-methyl-L-tryptophan [PMID 31054353]; acrolein [PMID 32699268]; all-trans-retinoic acid [PMID 15894607]; alpha-pinene [PMID 32699268]; arsenite(3-) [PMID 32406909]; benzo[a]pyrene [PMID 27901495, 30157460]; benzo[e]pyrene [PMID 30157460]; bisphenol A [PMID 30816183, 32528016, 36232920, 38074096]; cadmium atom [PMID 35301059]; caffeine [PMID 35688186]; coumarin [PMID 35688186]; cyclosporin A [PMID 25562108]; dicrotophos [PMID 28302478]; exemestane [PMID 17254854]; ivermectin [PMID 32959892]; methapyrilene [PMID 30157460]; methylmercury chloride [PMID 28001369]; ozone [PMID 32699268, 35430440]; paracetamol [PMID 29067470]; sodium arsenite [PMID 30528433].
MYO9B is affected by valproic acid [PMID 23527032, 29154799]; volatile organic compound [PMID 32699268].
MYO9B is in a complex with G3BP1.